# AT1G22610, C2 calcium/lipid-binding plant phosphoribosyltransferase family protein (Arabidopsis thaliana)

Lipid-related gene in the LIPID MAPS Proteome Database (LMP009969). Gene ID 838867. UniProt Q9SKA3.

Synonyms: F12K8.4; F12K8_4
Similarity: Contains 4 C2 domains.
GO function: transferase activity, transferring glycosyl groups (IEA)
GO component: chloroplast (IDA); plasmodesma (IDA)
Domains: C2 domain; PRibTrfase_C